potassium perchlorate
Mus musculus, Comparative Toxicogenomics Database, MeSH C009006

Interactions in context:
- [potassium perchlorate co-treated with 2-mercapto-1-methylimidazole] results in decreased expression of ALDH1A1 mRNA (PMID 28017790)
- CNR1 protein affects the reaction [[potassium perchlorate co-treated with 2-mercapto-1-methylimidazole] inhibits the reaction [Haloperidol results in increased phosphorylation of MAPK1 protein]] (PMID 28017790)
- CNR1 protein affects the reaction [[potassium perchlorate co-treated with 2-mercapto-1-methylimidazole] inhibits the reaction [Haloperidol results in increased phosphorylation of MAPK3 protein]] (PMID 28017790)
- [potassium perchlorate co-treated with 2-mercapto-1-methylimidazole] results in increased expression of COL6A1 mRNA (PMID 28017790)
- [potassium perchlorate co-treated with 2-mercapto-1-methylimidazole] results in increased expression of DGKG mRNA (PMID 28017790)
- [potassium perchlorate co-treated with 2-mercapto-1-methylimidazole] results in decreased expression of HR mRNA (PMID 28017790)
- [potassium perchlorate co-treated with 2-mercapto-1-methylimidazole] inhibits the reaction [Haloperidol results in increased phosphorylation of MAPK1 protein] (PMID 28017790)
- [potassium perchlorate co-treated with 2-mercapto-1-methylimidazole] inhibits the reaction [Haloperidol results in increased phosphorylation of MAPK3 protein] (PMID 28017790)

Effects on cell and tissue processes:
- CNR1 protein affects the reaction [HU 211 inhibits the reaction [[potassium perchlorate co-treated with 2-mercapto-1-methylimidazole] results in increased locomotion involved in locomotory behavior]] (PMID 28017790)
- CNR1 protein affects the reaction [[potassium perchlorate co-treated with 2-mercapto-1-methylimidazole] affects the reaction [Haloperidol results in decreased locomotion involved in locomotory behavior]] (PMID 28017790)
- CNR1 protein affects the reaction [[potassium perchlorate co-treated with 2-mercapto-1-methylimidazole] results in increased locomotion involved in locomotory behavior] (PMID 28017790)
- HU 211 inhibits the reaction [[potassium perchlorate co-treated with 2-mercapto-1-methylimidazole] results in increased locomotion involved in locomotory behavior] (PMID 28017790)
- [potassium perchlorate co-treated with 2-mercapto-1-methylimidazole] affects the reaction [Haloperidol results in decreased locomotion involved in locomotory behavior] (PMID 28017790)
- [potassium perchlorate co-treated with 2-mercapto-1-methylimidazole] results in increased locomotion involved in locomotory behavior (PMID 28017790)
